ZBTB7B: pathway-derived functional interactions
Reactome functional interaction network. Organism: Homo sapiens.

- ZBTB7B is acted on by [expression control] JUND, SP1, ZBTB7A.